Cyb5a (MGI:MGI:1926952)
GO-CAM causal activity model. Organism: Mus musculus.

Annotated activities:
- Cyb5a acts causally upstream of or within fatty acid metabolic process [PMID 11062064]
- Cyb5a has stearoyl-CoA 9-desaturase activity [PMID 11062064]
Other statements:
- Cyb5a (located in membrane) [PMID 22375059]
- Cyb5a (located in mitochondrion (part of brain)) [PMID 14651853]
- Cyb5a (located in mitochondrion (part of heart)) [PMID 14651853]
- Cyb5a (located in mitochondrion (part of liver)) [PMID 14651853]
- Cyb5a (located in mitochondrion (part of metanephros)) [PMID 14651853]